# TAX1BP3
Organism: Homo sapiens
Protein name: Tax1-binding protein 3

Receptors in cell-cell communication lists:
- ADGRB2 (Adhesion G protein-coupled receptor B2): listed by CellChatDB v2, CellPhoneDB v5, ICELLNET v2, OmniPath ligrecextra; ADGRB signalling; cell-cell contact; Signaling by Thromboxane; ligand-receptor; Adhesion GPCR; PMID 31462748, 21787750
- ADGRB1 (Adhesion G protein-coupled receptor B1): listed by CellChatDB v2, CellPhoneDB v5, OmniPath ligrecextra; ADGRB signalling; cell-cell contact; Signaling by Thromboxane; ligand-receptor; PMID 31462748